probable pyruvate dehydrogenase E1 component, beta chain (PA3416)

Organism: Pseudomonas aeruginosa PAO1
General function: metabolic process
Specific function: catalytic activity

Reactions:
pyruvate + Water + Ubiquinones => Carbon dioxide + Ubiquinols + acetate
glycine + a tetrahydrofolate + NAD+ => a 5,10-methylene-tetrahydrofolate + ammonium + CO2 + NADH
pyruvate + coenzyme A + NAD+ => acetyl-CoA + CO2 + NADH
pyruvate + lipoamide => S-acetyldihydrolipoamide + CO2
acetyl-CoA + dihydrolipoamide <= S-acetyldihydrolipoamide + coenzyme A
2-oxoglutarate + coenzyme A + NAD+ => succinyl-CoA + CO2 + NADH
a [glycine-cleavage complex H protein] N6-aminomethyldihydrolipoyl-L-lysine + a tetrahydrofolate <=> a [glycine-cleavage complex H protein] N6-dihydrolipoyl-L-lysine + a 5,10-methylene-tetrahydrofolate + ammonium
glycine + a [glycine-cleavage complex H protein] N6-lipoyl-L-lysine + H+ <=> a [glycine-cleavage complex H protein] N6-aminomethyldihydrolipoyl-L-lysine + CO2
succinyl-lipoate + coenzyme A => succinyl-CoA + DIHYDROLIPOYL-OXO-GLUT-E2
2-oxoglutarate + a [2-oxoglutarate dehydrogenase E2 protein] N6-lipoyl-L-lysine + H+ => a [2-oxoglutarate dehydrogenase E2 protein] N6-S-succinyldihydrolipoyl-L-lysine + CO2
pyruvate + a [pyruvate dehydrogenase E2 protein] N6-lipoyl-L-lysine + H+ => a [pyruvate dehydrogenase E2 protein] N6-S-acetyldihydrolipoyl-L-lysine + CO2
acetyl-CoA + a [pyruvate dehydrogenase E2 protein] N6-dihydrolipoyl-L-lysine <= a [pyruvate dehydrogenase E2 protein] N6-S-acetyldihydrolipoyl-L-lysine + coenzyme A

Gene Ontology:
Function: catalytic activity
Process: metabolic process